Possible Homo sapiens genes, matched automatically to the figure's text: ACMSD, KMO, QPRT

Caption: KP putative targets for drug development. TDO: tryptophan 2,3-dioxygenase; IDO1: indoleamine 2, 3 - dioxygenases; KYN: kynurenine; KYNA: kynurenic acid; AA: Anthranilic acid; KATs:kynurenine aminotransferase; KMO: kynurenine - 3 - monooxygenase; 3 - HAA: 3-hydroxyanthranilic acid; 3-HAO: 3,4-dioxygenase of 3-hydroxyanthranilic acid; 3-HK: 3-hydroxyuric acid; NAD +: nicotinamide adenine dinucleotide; PicA: picolinic acid; QUIN: quinone; XA: xanthine acid; ACMS: aminocarboxymuconate - semialdehyde; AMS: 2-aminomuconic 6-semialdehyde.
Paper: Research progress on the kynurenine pathway in the prevention and treatment of Parkinson’s disease. Ping Chen, et al. J Enzyme Inhib Med Chem. 2023;38(1):2225800. PMC10312032, F2
Pathway figure: Research progress on the kynurenine pathway in the prevention and treatment of Parkinson’s disease
